Organism: Escherichia coli K-12 MG1655
Location: Cell inner membrane; Multi-pass membrane protein
General function: Involved in C4-dicarboxylate transmembrane transporter activity
Specific function: Responsible for the transport of C4-dicarboxylates during anaerobic growth

Metabolites
Fumaric acid; Hydrogen ion; L-Aspartic acid; L-Malic acid; Succinic acid

Gene Ontology
Component: cell part; integral to membrane; intrinsic to membrane; membrane part
Function: C4-dicarboxylate transmembrane transporter activity; carboxylic acid transmembrane transporter activity; dicarboxylic acid transmembrane transporter activity; organic acid transmembrane transporter activity; substrate-specific transmembrane transporter activity; transmembrane transporter activity; transporter activity
Process: C4-dicarboxylate transport; carboxylic acid transport; dicarboxylic acid transport; establishment of localization; organic acid transport; transport

References
PMID 9278503, PMID 15919996, PMID 16738553, PMID 8905232, PMID 10368146, PMID 8955408

Protein: Anaerobic C4-dicarboxylate transporter dcuC (dcuC, b0621, UniProt P0ABP3)